Selenocysteinyl-tRNA(Sec) biosynthesis in Coxiella burnetii (strain CbuG_Q212) (Coxiella burnetii (strain Q212))

Class: Aminoacyl-tRNA biosynthesis

Sub-pathway: L-seryl-tRNA(Sec) from L-serine and tRNA(Sec)
Step 1 of 1: Serine--tRNA ligase, gene serS (CbuG_0820), UniProt B6IZT4, EC 6.1.1.11
  tRNA(Ser) + L-serine + ATP = L-seryl-tRNA(Ser) + AMP + diphosphate + H(+) [RHEA:12292]
  tRNA(Sec) + L-serine + ATP = L-seryl-tRNA(Sec) + AMP + diphosphate + H(+) [RHEA:42580]
  Location: Cytoplasm
  Function: Catalyzes the attachment of serine to tRNA(Ser). Is also able to aminoacylate tRNA(Sec) with serine, to form the misacylated tRNA L-seryl-tRNA(Sec), which will be further converted into selenocysteinyl-tRNA(Sec).
  Evidence for the pathway: by sequence model
